an alpha-D-mannosyl-(1<->6)-1D-myo-inositol-1-phospho-N-[(R)-2-hydroxy-very-long-chain fatty acyl]-(R)-4-hydroxysphingoid base (cpd39012) in ModelSEED biochemistry

formula C18H32NO18PR2, charge 0; SMILES *C(=O)C(O)[NH2+][C@@H](COP(=O)([O-])O[C@@H]1[C@H](O)[C@H](O)[C@@H](O)[C@H](O)[C@H]1O[C@H]1O[C@H](CO)[C@@H](O)[C@H](O)[C@@H]1O)[C@H](O)[C@@H](*)O

Synonyms: (4R)-4-hydroxy-N-[(2R)-2-hydroxy-very-long-chain-acyl]-1-O-{[6-O-(alpha-D-mannosyl)-1D-myo-inositol-1-O-yl]hydroxyphosphoryl}sphinganine

ChEBI 155885

Formed in:
- GDP-mannose + a 1D-myo-inositol-1-phospho-N-[(R)-2-hydroxy-very-long-chain fatty acyl]-(R)-4-hydroxysphingoid base <=> GDP + an alpha-D-mannosyl-(1<->6)-1D-myo-inositol-1-phospho-N-[(R)-2-hydroxy-very-long-chain fatty acyl]-(R)-4-hydroxysphingoid base (rxn55722)
Consumed in:
- L-1-phosphatidyl-inositols + an alpha-D-mannosyl-(1<->6)-1D-myo-inositol-1-phospho-N-[(R)-2-hydroxy-very-long-chain fatty acyl]-(R)-4-hydroxysphingoid base <=> an alpha-D-mannosyl-6-(1D-myo-inositol phospho)-(1<->6)-1D-myo-inositol-1-phospho-N-[(R)-2-hydroxy-very-long-chain fatty acyl]-(R)-4-hydroxysphingoid base + a 1,2-diacyl-sn-glycerol (rxn55710)